thiazole component of thiamine diphosphate biosynthesis I

Organism: Escherichia coli K-12 MG1655
Source: EcoCyc 27.1

Reaction steps:
1. a ThiI sulfur-carrier protein + L-cysteine => an S-sulfanyl-[ThiI sulfur-carrier protein] + L-alanine (EC 2.8.1.7; RXN-9787)
   enzyme: cysteine:[Thil sulfur-protein cysteine] sulfurtransferase, encoded by iscS (b2530); evidence: experimental, PMID 10781607
2. a ThiS sulfur-carrier protein + ATP + H+ => a carboxy-adenylated-[ThiS sulfur-carrier protein] + diphosphate (EC 2.7.7.73; RXN-9789)
   enzyme: sulfur carrier protein ThiS adenylyltransferase, encoded by thiF (b3992); cofactors: Mg2+; evidence: experimental, PMID 9632726, 15896804
3. an S-sulfanyl-[ThiI sulfur-carrier protein] + a carboxy-adenylated-[ThiS sulfur-carrier protein] + 2 reduced ferredoxin => a ThiS persulfide + a ThiI sulfur-carrier protein + AMP + 2 oxidized ferredoxin (EC 2.8.1; RXN-9788)
   enzyme: carboxy-adenylated-[ThiS sulfur-carrier-protein] sulfurtransferase, encoded by thiI (b0423); evidence: experimental, PMID 9632726, 10781607. Note: Although the reaction shown above contains a ferredoxin as the reductant, no particular physiological reductant has been identified for the E. coli enzyme.  In vitro in a mixture containing ThiF, ThiS and IcsS proteins as well as ATP and cysteine, addition of ThiI increases thiocarboxy-ThiS formation 7-fold [PMID 10781607].
   follows step 1
4. S-adenosyl-L-methionine + L-tyrosine + NADPH => 2-iminoacetate + 4-methylphenol + 5'-deoxyadenosine + L-methionine + NADP+ + H+ (EC 4.1.99.19; RXN-11319)
   enzyme: 2-iminoacetate synthase, encoded by thiH (b3990); inhibited by glyoxylate; evidence: experimental, PMID 19923213
5. pyruvate + D-glyceraldehyde 3-phosphate + H+ => CO2 + 1-deoxy-D-xylulose 5-phosphate (EC 2.2.1.7; DXS-RXN)
   enzyme: 1-deoxy-D-xylulose-5-phosphate synthase, encoded by dxs (b0420); cofactors: thiamine diphosphate; inhibited by fluoropyruvate (competitive), methyl-acetylphosphonate (competitive); Km D-glyceraldehyde 3-phosphate 28 µM, pyruvate 48.7 µM, D-glyceraldehyde 3-phosphate 23.5 µM, pyruvate 2900 µM, pyruvate 1100 µM, D-glyceraldehyde 3-phosphate 226 µM, D-glyceraldehyde 3-phosphate 240 µM, pyruvate 96 µM; kcat D-glyceraldehyde 3-phosphate 1.7 /s, pyruvate 2.56 /s, pyruvate 4.1 /s; evidence: experimental, PMID 12597635, 9371765, 10648511, 9482846, 11520037, 21878632, 23824585. Note: The kinetic constants vary under different buffer conditions [PMID 19778006, 21878632].  The thiamine diphosphate analog 2'-methoxythiamin diphosphate (MeOThDP) can support low levels of enzymatic activity in place of ThDP [PMID 26813608].
6. 1-deoxy-D-xylulose 5-phosphate + 2-iminoacetate + a ThiS persulfide => 2-[(2R,5Z)-2-carboxy-4-methylthiazol-5(2H)-ylidene]ethyl phosphate + 2 H2O + a ThiS sulfur-carrier protein (EC 2.8.1.10; THIAZOLSYN2-RXN)
   enzyme: 1-deoxy-D-xylulose 5-phosphate:thiol sulfurtransferase, encoded by thiG (b3991); evidence: experimental, PMID 14757766, 17403671
   follows step 3, 4

Genes (8): iscS, thiF, thiI, thiH, dxs, thiG, fdx, thiS

Identifier: PWY-6892
Synonyms: (R,Z)-2-(2-carboxy-4-methylthiazol-5(2H)-ylidene)ethyl phosphate biosynthesis
Pathway class: Thiazole Biosynthesis
Part of: superpathway of thiamine diphosphate biosynthesis I
Linked pathways: 2-[(2R,5Z)-2-carboxy-4-methylthiazol-5(2H)-ylidene]ethyl phosphate -> thiamine diphosphate biosynthesis I (E. coli); thiamine -> salvage; 5-amino-1-(5-phospho-β-D-ribosyl)imidazole -> 5-Aminoimidazole Ribonucleotide Biosynthesis; L-tyrosine -> L-tyrosine biosynthesis I
References: PMID 341993, 356892, 375977, 6998471, 6452875
